HIV-1 matrix protein
KEGG ortholog K25666
Symbol: MA

[Pathways]
Viral life cycle - HIV-1 (map03250)
Virion - Human immunodeficiency virus (map03260)

[Functional classification]
KEGG Orthology (KO) > Brite Hierarchies > Viral protein families > Viral proteins
Viral proteins > ssRNA-RT viruses > Human immunodeficiency virus

[References]
Saad JS et al. Mutations that mimic phosphorylation of the HIV-1 matrix protein do not perturb the myristyl switch. Protein Sci 16:1793-7 (2007) PMID:17656588
